# Proansamitocin <=> 19-Chloroproansamitocin
KEGG reaction R09851

[Equation]
Proansamitocin <=> 19-Chloroproansamitocin

[Compounds]
- Proansamitocin (C12177, C25H33NO6)
- 19-Chloroproansamitocin (C20134, C25H32ClNO6)

[Substrate-product pairs]
- Proansamitocin / 19-Chloroproansamitocin (RC01363)

[Pathways]
- Biosynthesis of ansamycins (map01051)
- Biosynthesis of secondary metabolites (map01110)

[Orthologs]
- FADH2-dependent halogenase (asm12, K16033)
